A lipid-related gene of Macaca mulatta (LIPID MAPS Proteome Database).

Name of this entry: Rce1, Ras converting CAAX endopeptidase 1 (Macaca mulatta).